Organism: Homo sapiens

Regulation collected from pathway and interaction resources:
FOXP3 (Forkhead box protein P3) regulates transcription of [this gene product] [HTRIdb; PMID 20554955]
Binding partners, no direction known: TMEM106C [HINT, HuRI, IntAct; PMID 35271311, 32296183]

Intercellular roles and location: cell surface, extracellular, intracellular, plasma membrane, transmembrane, transmembrane predicted

Target: TMEM106B
Identifier: Q9NUM4
Protein name: Transmembrane protein 106B